HFD-induced accumulation of RIP140 in the cytoplasm and the biological activities of cytoplasmic RIP140 in adipocytes
Biological Activities of Receptor-interacting Protein 140 in Adipocytes and Metabolic Diseases. Ping-Chih Ho, et al. Curr Diabetes Rev. ;8(6):452-457. PMC5560868, F3

HFD-induced accumulation of RIP140 in the cytoplasm and the biological activities of cytoplasmic RIP140 in adipocytes. HFD-feeding elevates circulating ET-1 and DAG levels. Increase in ET-1 and intracellular DAG activates PKCe, initiating the signaling pathway to stimulate nuclear export of RIP140. In the cytoplasm, RIP140 can interact with AS160 to block the traffic of GLUT4 and adiponectin vesicles. Cytoplasmic RIP140 can also interact with perilipin on the surface of lipid droplets to increase lipolysis. Ambrisentan blocks ET-1 signal to reduce RIP140’s accumulation in the cytoplasm, thereby lessening the severity of HFD-induced metabolic diseases.

Possible Homo sapiens genes, matched automatically to the figure's text: EDN1, NRIP1, ADIPOQ, TBC1D4
